SOX17-mediated disruption of Wnt/beta-catenin signaling
SOX17 restrains proliferation and tumor formation by down-regulating activity of the Wnt/β-catenin signaling pathway via trans-suppressing β-catenin in cervical cancer. Lu Li, et al. Cell Death Dis. 2018 Jul;9(7):741. PMC6030085, F7

In cervical cancer, several Wnt/β-catenin signaling antagonists including SOX17 revealed low expression because of hypermethylation. SOX17 could recognize and bind to the β-catenin promoter region as a transcription repressor and reduce the accumulation of nuclear β-catenin, leading to the down-regulation of target genes, such as cyclin D1 and c-myc. Consequently, the activity of Wnt/β-catenin signaling pathway was attenuated, resulting in cancer cell proliferation and tumor formation inhibition in cervical cancer cells

Automatic matches of the figure's words to Homo sapiens gene names (unchecked): GSK3B, CTNNB1, SOX17
Automatic matches of the figure's words to Mus musculus gene names (unchecked): Gsk3b, Ctnnb1, Sox17, Myc
